A KEGG ortholog group

[Functional classification]
  KEGG Orthology (KO) > Not Included in Pathway or Brite > Unclassified: metabolism > Enzymes with EC numbers
  Enzymes > 1. Oxidoreductases > 1.6  Acting on NADH or NADPH > 1.6.5  With a quinone or similar compound as acceptor > 1.6.5.10  this ortholog

The ortholog described above: NADPH dehydrogenase (quinone)
KEGG ortholog K03923
Symbol: mdaB
EC: 1.6.5.10

[Genes in model organisms]
  Escherichia coli K-12 MG1655: mdaB
  Pseudomonas aeruginosa PAO1: PA2580

[Cross-references]
  COG: COG2249
  GO: 0008753

[References]
  Hayashi M et al. NADPH-specific quinone reductase is induced by 2-methylene-4-butyrolactone in Escherichia coli. Biochim Biophys Acta 1273:165-70 (1996) PMID:8611590
